Enzyme: DYRK1B
Organism: Homo sapiens
Modification: phosphorylation
Protein name: Dual specificity tyrosine-phosphorylation-regulated kinase 1B

Substrates and sites (the sources may list a subunit or partner of the modifying enzyme):
1. CCND1: Thr288 [KEA, PhosphoSite, SIGNOR; PMID 15075324, 15546868, 17046823]
2. CDKN1A: Ser153 [KEA, PhosphoSite, REACH, SIGNOR, Sparser, phosphoELM; PMID 15851482, 29568347]
3. CDKN1B: Ser10 [KEA, REACH, RLIMS-P, SIGNOR, Sparser; PMID 15010468, 15546868, 18818203, 23528858, 25476896, 26307683]
4. DYRK1B: Tyr271 [HPRD, KEA, PhosphoSite, SIGNOR, phosphoELM; PMID 10910078]; Tyr273 [HPRD, KEA, PhosphoSite, RLIMS-P, SIGNOR, phosphoELM; PMID 10910078, 15144186, 17016520, 18212344, 18669648, 19664995, 19901323, 26346493]; Ser421 [PhosphoSite, RLIMS-P; PMID 26346493]
5. EHMT2: Thr555 [PhosphoSite]
6. GYS1: Ser641 [SIGNOR; PMID 14593110]
7. H3-3B: Thr46 [PhosphoSite]
8. HDAC5: Ser279 [SIGNOR; PMID 15546868]
9. HDAC9: Ser240 [SIGNOR; PMID 15546868]
10. HNF1A: Ser249 [KEA, PhosphoNetworks, PhosphoSite, SIGNOR, phosphoELM; PMID 11980910]
11. ID2: Thr27 [PhosphoSite, REACH, SIGNOR, Sparser; PMID 26735018, 32640193]
12. LIN52: Ser28 [PhosphoSite, Sparser; PMID 29942794]
13. NKX3-1: Ser185 [PhosphoSite, RLIMS-P, SIGNOR, Sparser; PMID 25777618, 31213464, 32943441]; Ser186 [PhosphoSite]
14. SF3B1: Thr434 [HPRD, KEA, PhosphoSite, phosphoELM; PMID 16512921, 17081983]
15. STAT3: Ser727 [KEA; PMID 12763138]